Pathway figure: Cytochromes P450 1A2 and 3A4 Catalyze the Metabolic Activation of Sunitinib
Paper: Cytochromes P450 1A2 and 3A4 Catalyze the Metabolic Activation of Sunitinib. Gracia M. Amaya, et al. Chem Res Toxicol. 2018 Jul 16;31(7):570-584. PMC6108078, F1
Candidate Homo sapiens genes, from OCR of the figure and alias matching: CYP2B6, SLC45A2, SLC35A2, UGT1A, UGT1A1, UGT1A2P, UGT1A3, UGT1A4, UGT1A5, UGT1A6, UGT1A7, UGT1A8, UGT1A9, UGT1A10, UGT1A11P, UGT1A12P, UGT1A13P, UGT2A1, UGT2A2, UGT2A3, UGT2B4, UGT2B7, UGT2B10, UGT2B11, UGT2B15, UGT2B17, UGT2B24P, UGT2B25P, UGT2B26P, UGT2B27P, UGT2B28, UGT2B29P, UGT3A1, UGT3A2, UGT8, GBA1, GBA1LP, GBA3, GNAS, GNAL

Caption: aThe metabolic scheme is based on pathways proposed by Speed et al. and Xie et al. The enzymes indicated for each route of metabolism are based on evidence from the literature as well as results from the studies described herein. Bold indicates the major enzymes involved.
